A compound

Properties
* Formula: C6H12O5
* Exact mass: 164.0685
* Mol weight: 164.16

Reactions
* ATP + this compound <=> ADP + L-Fucose 1-phosphate (R03161, EC 2.7.1.52)
* alpha-L-Fucoside + H2O <=> Alcohol + this compound (R03162, EC 3.2.1.51)
* this compound <=> L-Fuculose (R03163, EC 5.3.1.25, 5.3.1.3)
* Methyl-2-alpha-L-fucopyranosyl-beta-D-galactoside + H2O <=> this compound + Methyl beta-D-galactoside (R04270, EC 3.2.1.63)
* G10523 + H2O <=> this compound + Methyl beta-D-galactoside (R06118, EC 3.2.1.63)
* this compound + NAD+ <=> L-Fucono-1,5-lactone + NADH + H+ (R08926, EC 1.1.1.122)
* this compound <=> beta-L-Fucopyranose (R13144)

Pathways
* Fructose and mannose metabolism (map00051)
* Amino sugar and nucleotide sugar metabolism (map00520)
* Metabolic pathways (map01100)
* Microbial metabolism in diverse environments (map01120)
* Biosynthesis of nucleotide sugars (map01250)
* Two-component system (map02020)
* Quorum sensing (map02024)
* C-type lectin receptor signaling pathway (map04625)

Modules
* GDP-L-Fuc biosynthesis, L-Fuc => GDP-L-Fuc (M01001)

Classification
* Compounds with biological roles > Carbohydrates > Monosaccharides > Deoxy sugars
* Nucleotide sugars [br08020.html] > Monosaccharides vs nucleotides

The compound described above: L-Fucose
KEGG compound C01019
Also called: L-Fucopyranose; 6-Deoxy-L-galactose

Comment
* D-Fucose
* Same as: D12571

Cross-references
* CAS: 2438-80-4
* PubChem: 4264
* ChEBI: 2181
* KNApSAcK: C00035100
* PDB-CCD: FUC[PDBj] FUL[PDBj]
* J-GLOBAL: J92.797J
